Noncanonical transforming growth factor B signaling in scleroderma fibrosis
Noncanonical transforming growth factor β signaling in scleroderma fibrosis. Maria Trojanowska. Curr Opin Rheumatol. ;21(6):623-629. PMC4020352, Figure 3

Sphingosine-1 phosphate (S1P) treatment reproduces profibrotic effects of transforming growth factor β (TGF-β) through the enhancement of the endogenous TGF-β ligand/receptor signaling (Bu and Trojanowska, unpublished data), but the specific details of this process remain to be clarified. In contrast, dihydrosphingosine-1 phosphate (dhS1P) suppresses TGF-β signaling through the TGF-β receptor-independent, PTEN-dependent mechanism []. DhS1P treatment triggers rapid phosphorylation of PTEN and its subsequent translocation to the nucleus, in which PTEN facilitates Smad2/3 dephosphorylation by stabilizing Smad1/2 phosphatase, PPM1A. Interestingly, both sphingolipid mediators utilize the same receptor, S1P1, suggesting that additional, presently unknown components of these pathways contribute to the distinct postreceptor signaling.

Automatic matches of the figure's words to Homo sapiens gene names (unchecked): PTEN, SMAD2, SMAD3, SMAD4, PPM1A
